Enoblituzumab (USAN/INN)
KEGG drug D11752

[Properties]
Formula: C6474H9990N1726O2030S42
Exact mass: 145737.9815
Mol weight: 145827.74
Type: Peptide Monoclonal antibody
Sequence: (Heavy chain) EVQLVESGGG LVQPGGSLRL SCAASGFTFS SFGMHWVRQA PGKGLEWVAY ISSDSSAIYY ADTVKGRFTI SRDNAKNSLY LQMNSLRDED TAVYYCGRGR ENIYYGSRLD YWGQGTTVTV SSASTKGPSV FPLAPSSKST SGGTAALGCL VKDYFPEPVT VSWNSGALTS GVHTFPAVLQ SSGLYSLSSV VTVPSSSLGT QTYICNVNHK PSNTKVDKRV EPKSCDKTHT CPPCPAPELV GGPSVFLLPP KPKDTLMISR TPEVTCVVVD VSHEDPEVKF NWYVDGVEVH NAKTKPPEEQ YNSTLRVVSV LTVLHQDWLN GKEYKCKVSN KALPAPIEKT ISKAKGQPRE PQVYTLPPSR EEMTKNQVSL TCLVKGFYPS DIAVEWESNG QPENNYKTTP LVLDSDGSFF LYSKLTVDKS RWQQGNVFSC SVMHEALHNH YTQKSLSLSP GK (Light chain) DIQLTQSPSF LSASVGDRVT ITCKASQNVD TNVAWYQQKP GKAPKALIYS ASYRYSGVPS RFSGSGSGTD FTLTISSLQP EDFATYYCQQ YNNYPFTFGQ GTKLEIKRTV AAPSVFIFPP SDEQLKSGTA SVVCLLNNFY PREAKVQWKV DNALQSGNSQ ESVTEQDSKD STYSLSSTLT LSKADYEKHK VYACEVTHQG LSSPVTKSFN RGEC (Disulfide bridge: H22-H96, H149-H205, H225-L214, H231-H'231, H234-H'234, H266-H326, H372-H430, H'22-H'96, H'149-H'205, H'225-L'214, H'266-H'326, H'327-H'430, L23-L88, L134-L194, L'23-L'88, L'134-L'194)

[Efficacy]
Antineoplastic, Anti-CD276 antibody

[Targets]
CD276

[Pathways of the targets]
Cell adhesion molecule (CAM) interaction (hsa04514)

[Classification]
Target-based classification of drugs > Cell surface molecules and ligands > Other cell surface molecules > CD molecules > CD276

[Comment]
Treatment of cancer

[Cross-references]
CAS: 1353485-38-7
PubChem: 405226618
